Pathway figure: Combined enhancement of the propionyl-CoA metabolic pathway for efficient androstenedione production in Mycolicibacterium neoaurum
Paper: Combined enhancement of the propionyl-CoA metabolic pathway for efficient androstenedione production in Mycolicibacterium neoaurum. Zhenhua Su, et al. Microb Cell Fact. 2022;21:218. PMC9585753, F1

Caption: Pathways are used in combination to attenuate propionyl-CoA toxicity in MNR
